Relations of Homo sapiens HOXD3 in Comparative Toxicogenomics Database, through Pathway Commons
Pathway Commons computed the links between genes from records about chemicals. Many just mean that two genes share a chemical or a treatment in the cited papers.

HOXD3 is affected by (+)-catechin [PMID 15465739]; 5-aza-2'-deoxycytidine [PMID 19283074]; Arsenic [PMID 36861143]; CGP 52608 [PMID 28238834]; Flavonoids analog [PMID 15465739]; aflatoxin B1 [PMID 27153756]; all-trans-retinoic acid [PMID 21934132]; amphotericin B [PMID 28534445]; arsenite(3-) [PMID 23974009]; belinostat [PMID 27188386]; benzo[a]pyrene [PMID 27901495]; cadmium dichloride [PMID 26472689]; disodium selenite [PMID 18175754]; indometacin [PMID 24737281]; nickel atom [PMID 25583101]; polyphenol [PMID 15465739]; silicon dioxide [PMID 23806026]; sodium arsenite [PMID 10910055]; testosterone [PMID 33359661]; titanium dioxide [PMID 34973136]; vorinostat [PMID 27188386].
HOXD3 is in a complex with RORA.